pyrimidine deoxyribonucleotides biosynthesis from CTP

Source: MetaCyc pathway diagram

Identifier: PWY-7210

Processes:
1. H2O + CTP => phosphate + H+ + CDP
   catalysed by: nucleoside-triphosphatase [chloroplast inner membrane] (needs or is activated by Mn2+ [chloroplast inner membrane], Mg2+ [chloroplast inner membrane]) (inhibited by ADP [chloroplast inner membrane], diphosphate [chloroplast inner membrane], NaF [chloroplast inner membrane], vanadate [chloroplast inner membrane]); NTPase; aq_1292
2. CDP + a reduced thioredoxin => H2O + an oxidized thioredoxin + dCDP
   catalysed by: ribonucleoside-diphosphate reductase (AT3G23580, AT2G21790); ribonucleoside-diphosphate reductase (ribonucleoside-diphosphate reductase, large subunit R1, ribonucleoside-diphosphate reductase, small subunit R4, ribonucleoside-diphosphate reductase, small subunit R2); RDPR-I (NrdA, NrdB); NrdJ (needs or is activated by Ca2+, adenosylcobalamin, dATP, Mg2+); ribonucleotide reductase (NrdB, NrdA) (needs or is activated by Mg2+, L-dithiothreitol, ATP) (inhibited by dATP, hydroxyurea)
3. H2O + dCDP => phosphate + H+ + dCMP
4. H+ + dCMP + H2O => dUMP + ammonium
   catalysed by: deoxycytidylate deaminase (needs or is activated by Zn2+, dCTP) (inhibited by dTTP); YHR144C (needs or is activated by Zn2+) (inhibited by dTTP); dCMP deaminase (needs or is activated by Zn2+, Mg2+, dCTP) (inhibited by dTTP)
5. a 5,10-methylenetetrahydrofolate + dUMP => a 7,8-dihydrofolate + dTMP
   catalysed by: dihydrofolate reductase/thymidylate synthase; thymidylate synthase; dihydrofolate reductase / thymidylate synthase; ThyA (inhibited by F-dUMP, 1843U89); TS; ThyA (needs or is activated by 2-mercaptoethanol, Mg2+) (inhibited by (-)5,10-methylene-5,6,7,8-tetrahydrofolate)
6. dTMP + ATP => dTDP + ADP
   catalysed by: AT5G59440; TMPK (needs or is activated by Mg2+) (inhibited by 3'-azido-3'-deoxythymidine 5'-phosphate); YJR057W; thymidylate kinase; Tmk (needs or is activated by Mg2+) (inhibited by ATP, dCTP, dUMP, 5-iodo-2'-dUMP, ammonium, dTTP, K+, Na+)
7. ATP + dTDP => ADP + dTTP
   catalysed by: Adk; Ndk; nucleoside diphosphate kinase; AT4G09320; nucleoside diphosphate kinase (NDK A, NDK B)
8. dCDP + ATP => ADP + dCTP
   catalysed by: Ndk; Adk; AT4G09320; nucleoside diphosphate kinase; nucleoside diphosphate kinase (NDK A, NDK B)
